MNXR135348: L-Seryl-tRNA(Ser):selenophosphate seleniumtransferase

Reaction: L-Selenocysteinyl-tRNA(Ser) + phosphate = selenophosphate + L-Seryl-tRNA(Ser)
Not balanced or not checked.
Compounds:
- L-Selenocysteinyl-tRNA(Ser) (MNXM12062; seedM:cpd12668)
- phosphate (MNXM9; chebi:43474), HO4P, charge -2, SMILES [H]OP(=O)([O-])[O-]
- selenophosphate (MNXM1339; chebi:16144), O3PSe, charge -3, SMILES [O-]P([O-])([O-])=[Se]
- L-Seryl-tRNA(Ser) (MNXM741353; seedM:cpd12132)
EC numbers: 2.9.1.1 (L-seryl-tRNA(Sec) selenium transferase)

The same reaction in each source database:
- ModelSEED rxn06765 (L-Seryl-tRNA(Ser):selenophosphate seleniumtransferase): Selenophosphate + L-Seryl-tRNA(Ser) = Phosphate + L-Selenocysteinyl-tRNA(Ser)
